Text mining of the figure suggests these Homo sapiens genes: LRP5, LRP6, CTNNB1, APC, CDH2, TYRP1, MITF

Caption: Highly simplified diagram of signaling pathways involving β-catenin that may be relevant for RPE cell morphogenesis and susceptibility to age-related oxidative stress. N-cadherin is specified as the cadherin adhesion protein since it is the major cadherin of cultured human RPE cells; its role in cytoskeletal remodeling and morphogenesis is unclear. For more detailed pathway maps, see the Science database of cell signaling, The Signal Transduction Knowledge Environment (STKE), at http://stke.sciencemag.org/cm/. Abbreviations: APC (adenomatous polyposis coli), FOXO (forkhead box O), GSK (glycogen synthase kinase), Lrp (lipoprotein receptor-related proteins), Mitf (microphthalmia-associated transcription factor); TCF/LEF (T cell factor/lymphoid-enhancing factor), Tyrp (tyrosinase-related proteins).
Paper: Epithelial phenotype and the RPE: Is the answer blowing in the Wnt?. Janice M. Burke. Prog Retin Eye Res. ;27(6):579-595. PMC2584165, F2
Pathway figure: Highly simplified diagram of signaling pathways involving Beta-catenin that may be relevant for RPE cell morphogenesis and susceptibility to age-related oxidative stress
